New insights on the role of vascular endothelial growth factor in biliary pathophysiology
New insights on the role of vascular endothelial growth factor in biliary pathophysiology. Valeria Mariotti, et al. JHEP Rep. 2021 Jun;3(3):100251. PMC8189933, F3

VEGF-A signalling in PLD-ADPKD (working model).In PC2-defective cholangiocytes, stimulation of cAMP production drives the PKA-dependent activation of ERK1/ERK2 and the secretion of VEGF-A (1). In turn, cAMP activates the PKA–Ras–Raf–ERK pathway and stimulates VEGF-A production through an mTOR–HIF1α-mediated mechanism (2). mTOR has a central role in IGF-1-stimulated proliferation of cystic cholangiocytes. IGF-1, a growth factor secreted by the cystic epithelium and by stressed biliary epithelial cells, binds to its receptor IGF1-R and activates the PI3K/AKT/mTOR pathway; thus, mTOR stimulates proliferation through a HIF1-α/VEGF-dependent autocrine loop (3). Furthermore, VEGF-A produced by cystic cholangiocytes increases, through a paracrine route, the periductal microvascular density and bile ducts proliferation by binding to VEGFR-2. ADPKD, autosomal dominant polycystic kidney disease; HIF1α, hypoxia-inducible factor type 1α; IGF-1, insulin-like growth factor 1; IGF1-R, insulin-like growth factor 1 receptor; mTOR, mammalian target of rapamycin; PC2, polycystin-2; PLD, polycystic liver disease; VEGF-A, vascular endothelial growth factor type A; VEGFR-2, vascular endothelial growth factor receptor type 2.

Candidate Homo sapiens genes, from OCR of the figure and alias matching: PRKAR1A, PRKAR1B, PRKAR2A, PRKAR2B, PRKACA, PRKACB, PRKACG, MAPK3, MAPK1, KRT6B, KRT17, PCSK2, PKD2, CBX4, HIF1A, SETD2, ARNT, VEGFA, KRT16, PCSK1, ENPP1, PKD1, TPD52, MPEG1, MAP2K7, MAP2K1, MAP2K2, BRAF, KDR, PIK3CA, PIK3CB, PIK3CD, PIK3CG, PIK3R3, PIK3R4, PIK3R5, PIK3R6, PIK3R1, PIK3R2, IGF1R
